# Quinine ethylcarbonate (JP19)
KEGG drug D01663

Properties:
* Formula: C23H28N2O4
* Exact mass: 396.2049
* Mol weight: 396.48

Efficacy:
* Antimalarial

Metabolism:
* Enzyme: CYP3A4
* Transporter: ABCB1

Class:
* Metabolizing enzyme substrate
* DG01633  CYP3A/CYP3A4 substrate
* DG02913  CYP3A4 substrate
* Transporter substrate
* DG01665  ABCB1 substrate

Classification:
* Anatomical Therapeutic Chemical (ATC) classification > P ANTIPARASITIC PRODUCTS, INSECTICIDES AND REPELLENTS > P01 ANTIPROTOZOALS > P01B ANTIMALARIALS > P01BC Methanolquinolines > P01BC01 Quinine
* Drug groups > Metabolizing enzyme substrate > DG01633  CYP3A/CYP3A4 substrate > DG02913  CYP3A4 substrate > DG01019  Quinine
* Drug groups > Transporter substrate > DG01665  ABCB1 substrate > DG01019  Quinine
* Antimicrobials > Antiparasitics > Antmalarials > Methanolquinoline
* Drugs listed in the Japanese Pharmacopoeia > Chemicals
* Drug metabolizing enzymes and transporters [br08309.html] > Drug metabolizing enzymes
* Drug metabolizing enzymes and transporters [br08309.html] > Drug transporters

Comment:
* Methanolquinoline
* ATC code: P01BC01
* Chemical structure group: DG01019
* Product (DG01019): D02262<US>

Cross-references:
* CAS: 83-75-0
* PubChem: 7848726
* ChEBI: 32085
* LigandBox: D01663
* J-GLOBAL: J166.122A
